A human signalling or metabolic network element (an asterisk marks a variant)

[Definition]
CCL3 -> U12

[Steps]
1. CCL3 activates U12 (HHV6-U12).

[Perturbants]
K23431 (U12)  HHV6-U12; HHV6 CC-chemokine receptor U12

[Genes]
CCL3; C-C motif chemokine ligand 3 (GeneID 6348)

Name of this network: CCL3 to HHV6 U12 signaling
KEGG network element N01169, Homo sapiens
Type: Pathogen

[Network maps]
Cytokine-cytokine receptor interaction (viruses) (nt06150)

[Pathways]
Viral protein interaction with cytokine and cytokine receptor (hsa04061)

[References]
Isegawa Y et al. Human herpesvirus 6 open reading frame U12 encodes a functional beta-chemokine receptor. J Virol 72:6104-12 (1998) PMID:9621074
Pontejo SM and Murphy PM. Chemokines encoded by herpesviruses. J Leukoc Biol 102:1199-1217 (2017) doi:10.1189/jlb.4RU0417-145RR
de Munnik SM et al. Modulation of cellular signaling by herpesvirus-encoded G protein-coupled receptors. Front Pharmacol 6:40 (2015) doi:10.3389/fphar.2015.00040
